Protein: SET (SET nuclear proto-oncogene)
Organism: Homo sapiens
Source: PhosphoSitePlus regulatory sites
Protein type: Apoptosis; DNA replication; DNA-binding; Inhibitor; Nuclear receptor co-regulator; Oncoprotein; Protein phosphatase, regulatory subunit
UniProt: Q01105-2

Modified sites with a known effect (7):
- S7 phosphorylation: _MAPKRQsPLPPQKK | function: phosphorylation | process: cell cycle regulation; carcinogenesis, induced; cell motility, induced; cell growth, induced; apoptosis, inhibited | note: enhances Akt phosphorylation at T308 | PMID 31097686
- S9 phosphorylation: SAPAAKVsKKELNSN | function: receptor desensitization, induced; molecular association, regulation; intracellular localization; enzymatic activity, inhibited; phosphorylation | process: signaling pathway regulation | protein binding: KPNA1 (disrupted); PPP2CA (induced); KPNB1 (disrupted) | note: Phosphorylation of SET leads to PP2A inhibition which leads to Tau hyperphosphorylation; beta-2AR phosphorylation and signaling; oncogenic kinase  Jak2V617F signaling and tumor suppressor (PP2A) activity; PP2A activity inhibited | PMID 21419339; 23374587; 23926298
- K68 sumoylation: QASEEILkVEQKYNK | function: intracellular localization; phosphorylation | note: cytoplasmic retention, promotes tau phosphorylation, inhibits PP2A, cognitive deficits with tau pathology in mice | PMID 30767764
- S93 phosphorylation: FVNHPQVsALLGEED | domain NAP | function: receptor desensitization, induced; molecular association, regulation; phosphorylation | process: signaling pathway regulation | protein binding: PPP2CA (induced) | note: beta-2AR phosphorylation and signaling | PMID 21419339
- K150 ubiquitylation: ENPYFENkVLSKEFH | domain NAP | function: protein degradation | PMID 35843886
- S171 phosphorylation: KDLTKRSsQTQNKAS | domain NAP | function: molecular association, regulation; phosphorylation; enzymatic activity, induced | process: signaling pathway regulation | protein binding: SET iso2 (disrupted) | PMID 23251465; 30917007
- K172 ubiquitylation: SSKSTEIkWKSGKDL | domain NAP | function: protein degradation | PMID 35843886
